Gupta2009 - Eicosanoid Metabolism (BioModels BIOMD0000000436)

Organism: Mammalia
Publication: PMID 19486676
Annotated as: GO:0006690, PW:0000565

Gupta2009 - Eicosanoid Metabolism
Integrated model of eicosanoid metabolism and signaling based on lipidomics flux analysis.
This model is described in the article:
An integrated model of eicosanoid metabolism and signaling based on lipidomics flux analysis.
Gupta S, Maurya MR, Stephens DL, Dennis EA, Subramaniam S.
Biophys. J. 2009 Jun; 96(11):4542-51.
Abstract:
There is increasing evidence for a major and critical involvement of lipids in signal transduction and cellular trafficking, and this has motivated large-scale studies on lipid pathways. The Lipid Metabolites and Pathways Strategy consortium is actively investigating lipid metabolism in mammalian cells and has made available time-course data on various lipids in response to treatment with KDO(2)-lipid A (a lipopolysaccharide analog) of macrophage RAW 264.7 cells. The lipids known as eicosanoids play an important role in inflammation. We have reconstructed an integrated network of eicosanoid metabolism and signaling based on the KEGG pathway database and the literature and have developed a kinetic model. A matrix-based approach was used to estimate the rate constants from experimental data and these were further refined using generalized constrained nonlinear optimization. The resulting model fits the experimental data well for all species, and simulated enzyme activities were similar to their literature values. The quantitative model for eicosanoid metabolism that we have developed can be used to design experimental studies utilizing genetic and pharmacological perturbations to probe fluxes in lipid pathways.

Compartments: c1 (size 1) GO:0005623

Species
- FA: initial 1; fixed; CHEBI:35366. Fatty acyls
- HETE: initial 0
- PGH2: initial 0; CHEBI:15554
- PGE2: initial 0
- PGF2a: initial 0; KEGG C00639; CHEBI:15553
- PGD2: initial 0; KEGG C00696; CHEBI:15555
- PGJ2: initial 0; KEGG C05957; CHEBI:27485
- dPGJ2: initial 0; KEGG C14717; CHEBI:34159
- Arachidonic acid: symbol AA; initial 25; KEGG C00219; CHEBI:15843
- LPS: initial 0.5; CHEBI:16412
- DG: initial 0; CHEBI:49172. Arachidonic acid-containing glycerophospholipids
- GPCho: initial 1; CHEBI:49183. Glycerophosphocholines
- dPGD2: initial 0

Reactions
1. r2: FA => Arachidonic acid
   rate = k2 * FA
2. r3: DG => Arachidonic acid
   rate = k3 * DGactivity * DGperDNA * DNA
3. r7: GPCho => Arachidonic acid
   rate = k7 * GPChoratio * GPCho
4. r5: GPCho => Arachidonic acid
   modifier: DG
   rate = k5 * DGactivity * GPChoratio * GPCho / DNA
5. r11: Arachidonic acid => PGH2
   modifier: LPS
   rate = k11 * AA
6. r10: Arachidonic acid => PGH2
   modifier: DG
   rate = k10 * DGactivity * AA / DNA
7. r8: Arachidonic acid => HETE
   rate = k8 * AA
8. r4: Arachidonic acid => (nothing)
   rate = k4 * AA
9. r9: HETE => (nothing)
   rate = k9 * HETE
10. r13: PGH2 => PGE2
   rate = k13 * PGH2
11. r14: PGE2 => (nothing)
   rate = k14 * PGE2
12. r15: PGH2 => PGF2a
   rate = k15 * PGH2
13. r16: PGF2a => (nothing)
   rate = k16 * PGF2a
14. r17: PGH2 => PGD2
   rate = k17 * PGH2
15. r18: PGD2 => PGJ2
   rate = k18 * PGD2
16. r19: PGD2 => dPGD2
   rate = k19 * PGD2
17. r20: dPGD2 => (nothing)
   rate = k20 * dPGD2
18. r21: PGJ2 => dPGJ2
   rate = k21 * PGJ2
19. r22: dPGJ2 => (nothing)
   rate = k22 * dPGJ2
20. r1: FA => Arachidonic acid
   modifier: LPS
   rate = k1 * onepmol * LPSactivity
21. r6: GPCho => Arachidonic acid
   modifier: LPS
   rate = k6 * GPCho * GPChoratio * LPSactivity
22. r12: Arachidonic acid => PGH2
   rate = k12 * AA * LPSactivity

Rules and equations
- timevalue = time + t0
- LPSactivity = activitycalc(timevalue, LPSslope, LPSint)
- DGactivity = activitycalc(timevalue, DGslope, DGint)
- GPChoratio = activitycalc(timevalue, GPChoslope, GPChoint) / GPChointzero

Functions
- activitycalc(x, slopea, yintercepta) = yintercepta + x * slopea

Parameters
k1 = 355.637 0.0002778*second^-1; k2 = 1e-15 0.0002778*second^-1; k3 = 1e-15 0.0002778*second^-1; k4 = 1e-15 0.0002778*second^-1; k5 = 1e-15 10^-6 gram 3600*second^-1; k6 = 0.33 0.0002778*second^-1; k7 = 1e-15 0.0002778*second^-1; k8 = 0.007 0.0002778*second^-1; k9 = 0.187 0.0002778*second^-1; k10 = 0.024 10^-6 gram 3600*second^-1; k11 = 0.111 0.0002778*second^-1; k12 = 0.098 0.0002778*second^-1
k13 = 0.204 0.0002778*second^-1; k14 = 1e-15 0.0002778*second^-1; k15 = 0.061 0.0002778*second^-1; k16 = 1e-15 0.0002778*second^-1; k17 = 3.116 0.0002778*second^-1; k18 = 0.054 0.0002778*second^-1; k19 = 0.029 0.0002778*second^-1; k20 = 0.014 0.0002778*second^-1; k21 = 0.034 0.0002778*second^-1; k22 = 0.116 0.0002778*second^-1; DNA = 1 10^-6 gram; DGperDNA = 1 10^-12 mole 10^-6 gram^-1
onepmol = 1 10^-12 mole; t0 = 0 3600*second; t1 = 0.5 3600*second; t2 = 1 3600*second; t3 = 2 3600*second; t4 = 4 3600*second; t5 = 8 3600*second; t6 = 12 3600*second; zero = 0; LPSslope = 0 0.0002778*second^-1; LPSint = 0; LPSslopezero = 2 0.0002778*second^-1
LPSslope1 = -0.6667 0.0002778*second^-1; LPSslope3 = 0 0.0002778*second^-1; LPSintzero = 0; LPSint1 = 1.3335; LPSint3 = 0; DGint = 1; DGslope = 1 0.0002778*second^-1; DGslopezero = 0.3014 0.0002778*second^-1; DGslope1 = -0.1572 0.0002778*second^-1; DGslope2 = 0.0439 0.0002778*second^-1; DGslope3 = -0.0913 0.0002778*second^-1; DGslope4 = 0.0976 0.0002778*second^-1
DGslope5 = 0.0711 0.0002778*second^-1; DGslope6 = 0.0846 0.0002778*second^-1; DGintzero = 1; DGint1 = 1.2292; DGint2 = 1.0282; DGint3 = 1.2987; DGint4 = 0.543; DGint5 = 0.7549; DGint6 = 0.5927; GPChoint = 315.314 10^-12 mole; GPChoslope = -158.43 10^-12 mole 0.0002778*second^-1; GPChoslopezero = -158.43 10^-12 mole 0.0002778*second^-1
GPChoslope1 = 112.28 10^-12 mole 0.0002778*second^-1; GPChoslope2 = 24.31 10^-12 mole 0.0002778*second^-1; GPChoslope3 = -39.93 10^-12 mole 0.0002778*second^-1; GPChoslope4 = 5.48 10^-12 mole 0.0002778*second^-1; GPChoslope5 = 27.08 10^-12 mole 0.0002778*second^-1; GPChoslope6 = -4.874 10^-12 mole 0.0002778*second^-1; GPChointzero = 315.314 10^-12 mole; GPChoint1 = 179.96 10^-12 mole; GPChoint2 = 267.93 10^-12 mole; GPChoint3 = 396.41 10^-12 mole; GPChoint4 = 214.77 10^-12 mole; GPChoint5 = 41.93 10^-12 mole
GPChoint6 = 425.43 10^-12 mole

Events
- : when timevalue > t0, set LPSint = LPSintzero, LPSslope = LPSslopezero, DGint = DGintzero, DGslope = DGslopezero, GPChoint = GPChointzero, GPChoslope = GPChoslopezero
- : when timevalue >= t1, set LPSint = LPSint1, LPSslope = LPSslope1, DGint = DGint1, DGslope = DGslope1, GPChoint = GPChoint1, GPChoslope = GPChoslope1
- : when timevalue >= t2, set DGint = DGint2, DGslope = DGslope2, GPChoint = GPChoint2, GPChoslope = GPChoslope2
- : when timevalue >= t3, set LPSint = LPSint3, LPSslope = LPSslope3, DGint = DGint3, DGslope = DGslope3, GPChoint = GPChoint3, GPChoslope = GPChoslope3
- : when timevalue >= t4, set DGint = DGint4, DGslope = DGslope4, GPChoint = GPChoint4, GPChoslope = GPChoslope4
- : when timevalue >= t5, set DGint = DGint5, DGslope = DGslope5, GPChoint = GPChoint5, GPChoslope = GPChoslope5
- : when timevalue >= t6, set DGint = DGint6, DGslope = DGslope6, GPChoint = GPChoint6, GPChoslope = GPChoslope6